OptFlux repository model iRsp1095: Oxidative phosphorylation
Organism: an organism that the file does not name
11 reactions.

1. DMSO/TMAO-reductase (RXN1333)
   Ubiquinol [cytosol] + Dimethylsulfoxide [periplasm] => Ubiquinone [cytosol] + H2O [cytosol] + Dimethylsulfide [periplasm]

2. NADPH-dependent FMN reductase (RXN1080)
   ReducedFMN + NADP <=> FMN + 2 H + NADPH  (cytosol)

3. electron transfer flavoprotein-ubiquinone oxidoreductase (RXN1079)
   Ubiquinone + FADH2 <=> FAD + Ubiquinol  (cytosol)

4. NAD(P)H -dependent quinone oxidoreductase (RXN1081)
   Ubiquinone + H + NADPH => Ubiquinol + NADP  (cytosol)

5. polyphosphate kinase (RXN0522)
   Orthophosphate + ATP => Diphosphate + ADP  (cytosol)

6. putative manganese-dependent inorganic pyrophosphatase (RXN0521)
   Diphosphate + H2O => H + 2 Orthophosphate  (cytosol)

7. F0F1 ATP synthase subunit epsilon (RXN0520)
   4 H [periplasm] + Orthophosphate [cytosol] + ADP [cytosol] <=> 3 H [cytosol] + H2O [cytosol] + ATP [cytosol]

8. putative NADH dehydrogenase I and II (RXN0516)
   Ubiquinone [cytosol] + 5 H [cytosol] + NADH [cytosol] <=> 4 H [periplasm] + Ubiquinol [cytosol] + NAD [cytosol]

9. Qox quinol (RXN0519)
   2 H [cytosol] + Ubiquinol [cytosol] + 0.5 Oxygen [cytosol] => Ubiquinone [cytosol] + 2 H [periplasm] + H2O [cytosol]

10. ubiquinol-cytochrome c reductase, iron-sulfur protein (RXN0514)
   2 H [cytosol] + Ubiquinol [cytosol] + 2 Ferricytochromec [cytosol] <=> Ubiquinone [cytosol] + 4 H [periplasm] + 2 Ferrocytochromec [cytosol]

11. cytochrome c oxidase, aa3 type/ cbb3-type cytochrome c oxidase (RXN0515)
   8 H [cytosol] + 4 Ferrocytochromec [cytosol] + Oxygen [cytosol] => 4 H [periplasm] + 2 H2O [cytosol] + 4 Ferricytochromec [cytosol]